Organism: Homo sapiens
Source: DisGeNet, disease

Members (3):
- FOXC1, PAX6, PITX2

Category: Axenfeld-Rieger Syndrome, Type 1